Parapyruvate + Ammonia <=> 4-Hydroxy-4-methylglutamate + H2O
KEGG reaction R05077

Equation
Parapyruvate + Ammonia <=> 4-Hydroxy-4-methylglutamate + H2O

Compounds
  H2O (C00001, H2O)
  Ammonia (C00014, NH3)
  Parapyruvate (C06033, C6H8O6)
  4-Hydroxy-4-methylglutamate (C06034, C6H11NO5)

Substrate-product pairs
  Parapyruvate / 4-Hydroxy-4-methylglutamate (RC00006)

Pathways
  C5-Branched dibasic acid metabolism (map00660)
